Causal gene network inferred from top discriminative modules at a significance level of 0.005
Causal inference of gene regulation with subnetwork assembly from genetical genomics data. Chien-Hua Peng, et al. Nucleic Acids Res. 2014 Mar;42(5):2803-2819. PMC3950678, Figure 6

The causal gene network inferred from top discriminative modules at a significance level of 0.005. The major parts of the causal network that overlap with the KEGG maps are indicated. The network with green nodes involves metabolic pathways. The network with pink nodes provides a partial interface of the FAK signaling pathway, which communicates with the regulation of actin cytoskeleton and the MAPK signaling pathway. The network with yellow nodes mostly connected by dotted lines partially overlaps with the PPAR singling pathway, and the network is centered on RXRB. This is the first study to suggest that the RXRB-causal network is involved in lymph node metastasis.

Text mining of the figure suggests these Homo sapiens genes: ATIC, AMT, GLDC, MTHFD2L, DAO, SARDH, GATM, AGXT, SHMT1, DLD, DBT, ACADSB, GNMT, APOA1, GPT, RXRB, ACSS2, DLAT, PPARG, MDH2, MYL7, GMPS, ID2, MYL10, IDI2, PDE11A, PRKCI, UPP2, SYNJ1
